iECD_1391: Folate Metabolism
Organism: Escherichia coli BL21(DE3)
9 reactions and 10 genes.

1. Glycolaldehyde dehydrogenase, EC 1.2.1.21
   Glycolaldehyde + H2O + Nicotinamide adenine dinucleotide => Glycolate + 2 H+ + Nicotinamide adenine dinucleotide - reduced  (cytosol)
   Genes: aldA [ECD_01370]

2. Aminomethyltransferase, EC 2.1.2.10
   5-Formyltetrahydrofolate + H+ => H2O + 5,10-Methenyltetrahydrofolate  (cytosol)
   Genes: ygfA [ECD_02743]

3. Methenyltetrahydrofolate cyclohydrolase, EC 3.5.4.9, 1.5.1.15
   H2O + 5,10-Methenyltetrahydrofolate <=> 10-Formyltetrahydrofolate + H+  (cytosol)
   Genes: folD [ECD_00479]

4. Formyltetrahydrofolate deformylase, EC 3.5.1.10
   10-Formyltetrahydrofolate + H2O => Formate + H+ + 5,6,7,8-Tetrahydrofolate  (cytosol)
   Genes: purU [ECD_01208]

5. Formate-tetrahydrofolate ligase, EC 6.3.4.3
   ATP + Formate + 5,6,7,8-Tetrahydrofolate => 10-Formyltetrahydrofolate + ADP + Phosphate  (cytosol)

6. Glycine Cleavage System, EC 1.4.4.2, 1.8.1.4, 2.1.2.10
   Glycine + Nicotinamide adenine dinucleotide + 5,6,7,8-Tetrahydrofolate => CO2 + 5,10-Methylenetetrahydrofolate + Nicotinamide adenine dinucleotide - reduced + Ammonium  (cytosol)
   Genes: gcvH [ECD_02736] and gcvP [ECD_02735] and gcvT [ECD_02737] and lpdA [ECD_00115]

7. Methylenetetrahydrofolate dehydrogenase (NADP), EC 1.5.1.5
   5,10-Methylenetetrahydrofolate + Nicotinamide adenine dinucleotide phosphate <=> 5,10-Methenyltetrahydrofolate + Nicotinamide adenine dinucleotide phosphate - reduced  (cytosol)
   Genes: folD [ECD_00479]

8. Tetrahydrofolate aminomethyltransferase, EC 2.1.2.10
   H2O + 5,10-Methenyltetrahydrofolate => 5-Formyltetrahydrofolate + H+  (cytosol)
   Genes: glyA [ECD_02443]

9. 5,10-methylenetetrahydrofolate reductase (NADH), EC 1.5.1.20
   2 H+ + 5,10-Methylenetetrahydrofolate + Nicotinamide adenine dinucleotide - reduced => 5-Methyltetrahydrofolate + Nicotinamide adenine dinucleotide  (cytosol)
   Genes: metF [ECD_03827]

Genes: ygfA, purU, aldA, gcvH, gcvP, gcvT, lpdA, folD, metF, glyA